Type: synthetic organic

Targets:
1. branched chain amino acid transaminase 1 [BCAT1] (inhibitor, inhibition; pIC50 7.5; human; PMID 36261130)
2. branched chain amino acid transaminase 2 [BCAT2] (inhibitor, inhibition; pIC50 6.8; human; PMID 36261130)
3. Translocator protein [Tspo] (binding; pKi 7.1; rat)

Ligand: BAY-069